ralbb (ZFIN:ZDB-GENE-040625-121)
Organism: Danio rerio
Type: Gene Ontology causal activity model

Annotated activities:
- ralbb acts causally upstream of or within angiogenesis [mutant phenotype: PMID 19389629]